Particulate Matter (part 11 of 12)
Rattus norvegicus, Comparative Toxicogenomics Database, MeSH D052638

- Particulate Matter results in increased collagen biosynthetic process, in Lung (PMID 30391304)
- Poly G inhibits the reaction [Particulate Matter results in increased collagen biosynthetic process], in Lung (PMID 30391304)
- Particulate Matter results in increased collagen fibril organization, in Lung, Bronchi (PMID 30391304)
- Particulate Matter results in increased collagen fibril organization, in Lung (PMID 39259283)
- Poly G inhibits the reaction [Particulate Matter results in increased collagen fibril organization], in Lung, Bronchi (PMID 30391304)
- [Air Pollutants results in increased abundance of [Particulate Matter co-treated with Ozone]] which affects creatinine metabolic process, in Urine (PMID 36423397)
- [[Air Pollutants results in increased abundance of [Particulate Matter co-treated with Ozone]] which affects creatinine metabolic process] which results in increased abundance of Creatinine, in Urine (PMID 36423397)
- Quercetin inhibits the reaction [[Vehicle Emissions results in increased abundance of Particulate Matter] which results in decreased creatinine metabolic process], in Blood (PMID 34751495)
- Quercetin inhibits the reaction [[[Vehicle Emissions results in increased abundance of Particulate Matter] which results in decreased creatinine metabolic process] which results in increased abundance of Creatinine], in Blood (PMID 34751495)
- [Vehicle Emissions results in increased abundance of Particulate Matter] which results in decreased creatinine metabolic process, in Blood (PMID 34751495)
- [[Vehicle Emissions results in increased abundance of Particulate Matter] which results in decreased creatinine metabolic process] which results in increased abundance of Creatinine, in Blood (PMID 34751495)
- [Vehicle Emissions results in increased abundance of Particulate Matter] which results in increased detection of oxidative stress, in Prefrontal Cortex, Neuroglia, Cells, Cultured (PMID 33008094)
- [[Vehicle Emissions results in increased abundance of Particulate Matter] which results in increased detection of oxidative stress] which results in increased abundance of Nitrites, in Prefrontal Cortex, Neuroglia, Cells, Cultured (PMID 33008094)
- [[Vehicle Emissions results in increased abundance of Particulate Matter] which results in increased detection of oxidative stress] which results in increased abundance of Reactive Oxygen Species, in Prefrontal Cortex, Neuroglia, Cells, Cultured, Intracellular Space (PMID 33008094)
- [Air Pollutants results in increased abundance of Particulate Matter] which results in increased D-glutamyltransferase activity, in Lung (PMID 25119738)
- [Air Pollutants results in increased abundance of Particulate Matter] which affects DNA methylation, in Blood (PMID 29964965)
- [Air Pollutants results in increased abundance of Particulate Matter] which affects DNA methylation, in Lung (PMID 29964965)
- [[Air Pollutants results in increased abundance of Particulate Matter] which affects DNA methylation] which results in decreased methylation of TP53 promoter, in Lung (PMID 29964965)
- [[Air Pollutants results in increased abundance of Particulate Matter] which affects DNA methylation] which results in increased methylation of MAGEA4 promoter, in Blood (PMID 29964965)
- [Vehicle Emissions results in increased abundance of Particulate Matter] which affects DNA methylation, in Lung (PMID 29964965)
- [Vehicle Emissions results in increased abundance of Particulate Matter] which affects DNA methylation, in Blood (PMID 29964965)
- [[Vehicle Emissions results in increased abundance of Particulate Matter] which affects DNA methylation] which results in decreased methylation of TP53 promoter, in Lung (PMID 29964965)
- [[Vehicle Emissions results in increased abundance of Particulate Matter] which affects DNA methylation] which results in increased methylation of MAGEA4 promoter, in Blood (PMID 29964965)
- [Air Pollutants results in increased abundance of Particulate Matter] which results in increased DNA methylation on cytosine within a CG sequence, in Uterus (PMID 30245447)
- [[Air Pollutants results in increased abundance of Particulate Matter] which results in increased DNA methylation on cytosine within a CG sequence] which results in increased methylation of ESR1 promoter, in Uterus (PMID 30245447)
- Particulate Matter affects endothelin receptor signaling pathway, in Arteries (PMID 26496744)
- U 0126 inhibits the reaction [Particulate Matter affects endothelin receptor signaling pathway], in Arteries (PMID 26496744)
- [Vehicle Emissions results in increased abundance of Particulate Matter] which results in increased eosinophil migration, in Lung (PMID 24536021)
- [Air Pollutants results in increased abundance of [Particulate Matter co-treated with Ozone]] which affects glucose metabolic process, in Serum (PMID 36423397)
- [[Air Pollutants results in increased abundance of [Particulate Matter co-treated with Ozone]] which affects glucose metabolic process] which results in increased abundance of Glucose, in Serum (PMID 36423397)
- [Air Pollutants results in increased abundance of Particulate Matter] which affects glutathione biosynthetic process, in Myocardium, Cell Line (PMID 29753072)
- dorsomorphin promotes the reaction [[Air Pollutants results in increased abundance of Particulate Matter] which affects glutathione biosynthetic process], in Myocardium, Cell Line (PMID 29753072)
- [Air Pollutants results in increased abundance of Particulate Matter] which results in increased glutathione metabolic process, in Plasma (PMID 28106813)
- [[Air Pollutants results in increased abundance of Particulate Matter] which results in increased glutathione metabolic process] which results in decreased abundance of Glutathione, in Plasma (PMID 28106813)
- diphenyldiselenide inhibits the reaction [[Vehicle Emissions results in increased abundance of Particulate Matter] which affects glutathione metabolic process], in Brain (PMID 36174737)
- Fenitrothion promotes the reaction [[[Vehicle Emissions results in increased abundance of Particulate Matter] which affects glutathione metabolic process] which results in decreased abundance of Glutathione], in Fetus, Kidney (PMID 33393722)
- Particulate Matter results in increased glutathione metabolic process, in Myocytes, Cardiac, Cell Line (PMID 35285579)
- [Particulate Matter results in increased glutathione metabolic process] which results in decreased abundance of Glutathione, in Myocytes, Cardiac, Cell Line (PMID 35285579)
- Plant Preparations inhibits the reaction [Fenitrothion promotes the reaction [[[Vehicle Emissions results in increased abundance of Particulate Matter] which affects glutathione metabolic process] which results in decreased abundance of Glutathione]], in Fetus, Kidney (PMID 33393722)
- Plant Preparations inhibits the reaction [[Vehicle Emissions results in increased abundance of Particulate Matter] promotes the reaction [[Fenitrothion affects glutathione metabolic process] which results in decreased abundance of Glutathione]], in Fetus, Kidney (PMID 33393722)
- Plant Preparations inhibits the reaction [[[Vehicle Emissions results in increased abundance of Particulate Matter] which affects glutathione metabolic process] which results in decreased abundance of Glutathione], in Fetus, Kidney (PMID 33393722)
- undecan-2-one inhibits the reaction [Particulate Matter results in increased glutathione metabolic process], in Myocytes, Cardiac, Cell Line (PMID 35285579)
- undecan-2-one inhibits the reaction [[Particulate Matter results in increased glutathione metabolic process] which results in decreased abundance of Glutathione], in Myocytes, Cardiac, Cell Line (PMID 35285579)
- [Vehicle Emissions results in increased abundance of Particulate Matter] promotes the reaction [[Fenitrothion affects glutathione metabolic process] which results in decreased abundance of Glutathione], in Fetus, Kidney (PMID 33393722)
- [Vehicle Emissions results in increased abundance of Particulate Matter] which affects glutathione metabolic process, in Fetus, Kidney (PMID 33393722)
- [Vehicle Emissions results in increased abundance of Particulate Matter] which affects glutathione metabolic process, in Brain (PMID 36174737)
- [[Vehicle Emissions results in increased abundance of Particulate Matter] which affects glutathione metabolic process] which results in decreased abundance of Glutathione, in Fetus, Kidney (PMID 33393722)
- Fenitrothion promotes the reaction [[Vehicle Emissions results in increased abundance of Particulate Matter] which results in decreased glutathione peroxidase activity], in Fetus, Kidney (PMID 33393722)
- [Ozone co-treated with Particulate Matter] results in decreased glutathione peroxidase activity, in Lung (PMID 24136897)
- Particulate Matter results in decreased glutathione peroxidase activity, in Lung (PMID 24136897)
- Plant Preparations inhibits the reaction [Fenitrothion promotes the reaction [[Vehicle Emissions results in increased abundance of Particulate Matter] which results in decreased glutathione peroxidase activity]], in Fetus, Kidney (PMID 33393722)
- Plant Preparations inhibits the reaction [[Vehicle Emissions results in increased abundance of Particulate Matter] which results in decreased glutathione peroxidase activity], in Fetus, Kidney (PMID 33393722)
- [Vehicle Emissions results in increased abundance of Particulate Matter] which results in decreased glutathione peroxidase activity, in Fetus, Kidney (PMID 33393722)
- Fenitrothion promotes the reaction [[Vehicle Emissions results in increased abundance of Particulate Matter] which results in decreased glutathione transferase activity], in Fetus, Kidney (PMID 33393722)
- Plant Preparations inhibits the reaction [Fenitrothion promotes the reaction [[Vehicle Emissions results in increased abundance of Particulate Matter] which results in decreased glutathione transferase activity]], in Fetus, Kidney (PMID 33393722)
- Plant Preparations inhibits the reaction [[Vehicle Emissions results in increased abundance of Particulate Matter] which results in decreased glutathione transferase activity], in Fetus, Kidney (PMID 33393722)
- [Vehicle Emissions results in increased abundance of Particulate Matter] which results in decreased glutathione transferase activity, in Fetus, Kidney (PMID 33393722)
- [Air Pollutants results in increased abundance of Particulate Matter] which results in increased hexokinase activity, in Lung (PMID 30807911)
- [Air Pollutants results in increased abundance of Particulate Matter] which affects hippocampus development, in CA3 Region, Hippocampal (PMID 39442789)
- [Air Pollutants results in increased abundance of Particulate Matter] which affects hippocampus development, in Dentate Gyrus (PMID 39442789)
- [Air Pollutants results in increased abundance of Particulate Matter] which results in decreased inflammatory response, in Lung (PMID 25119738)
- [Vehicle Emissions results in increased abundance of Particulate Matter] which results in increased inflammatory response, in Lung (PMID 30692026)
- [Air Pollutants results in increased abundance of Particulate Matter] which results in increased lactate biosynthetic process, in Lung (PMID 30807911)
- [Air Pollutants results in increased abundance of Particulate Matter] which results in increased lactate dehydrogenase activity, in Lung (PMID 25119738)
- Particulate Matter results in increased lactate dehydrogenase activity, in Lung, Alveolar Epithelial Cells, Cell Line (PMID 38777097)
- [Air Pollutants results in increased abundance of [Particulate Matter co-treated with Ozone]] which results in increased leukocyte migration involved in inflammatory response, in Lung (PMID 36423397)
- [Air Pollutants results in increased abundance of [Particulate Matter co-treated with Ozone]] which results in increased leukocyte migration involved in inflammatory response, in Liver (PMID 36423397)
- [Air Pollutants results in increased abundance of [Particulate Matter co-treated with Ozone]] which results in increased leukocyte migration involved in inflammatory response, in Kidney Cortex (PMID 36423397)
- [Ozone results in increased metabolism of and results in increased activity of Particulate Matter] which results in increased leukocyte migration involved in inflammatory response, in Bronchioles (PMID 29394414)
- Particulate Matter results in increased leukocyte migration involved in inflammatory response, in Lung (PMID 30391304, 36898572, 37563788)
- Particulate Matter results in increased leukocyte migration involved in inflammatory response, in Ovary (PMID 25407529)
- [Particulate Matter results in increased leukocyte migration involved in inflammatory response] which results in increased neutrophil migration, in Lung (PMID 36898572)
- peiminine inhibits the reaction [[Particulate Matter results in increased leukocyte migration involved in inflammatory response] which results in increased neutrophil migration], in Lung (PMID 36898572)
- Poly G inhibits the reaction [Particulate Matter results in increased leukocyte migration involved in inflammatory response], in Lung (PMID 30391304)
- tin mesoporphyrin promotes the reaction [Particulate Matter results in increased leukocyte migration involved in inflammatory response], in Lung (PMID 37563788)
- [Air Pollutants results in increased abundance of Particulate Matter] which results in increased lipid catabolic process, in Lung (PMID 30807911)
- [[Air Pollutants results in increased abundance of Particulate Matter] which results in increased lipid catabolic process] which results in increased abundance of Malondialdehyde, in Lung (PMID 30807911)
- Fenitrothion promotes the reaction [[[Vehicle Emissions results in increased abundance of Particulate Matter] which affects lipid catabolic process] which results in increased abundance of Malondialdehyde], in Fetus, Kidney (PMID 33393722)
- Particulate Matter results in increased lipid catabolic process, in Lung (PMID 21233593)
- Plant Preparations inhibits the reaction [Fenitrothion promotes the reaction [[[Vehicle Emissions results in increased abundance of Particulate Matter] which affects lipid catabolic process] which results in increased abundance of Malondialdehyde]], in Fetus, Kidney (PMID 33393722)
- Plant Preparations inhibits the reaction [[Vehicle Emissions results in increased abundance of Particulate Matter] promotes the reaction [[Fenitrothion affects lipid catabolic process] which results in increased abundance of Malondialdehyde]], in Fetus, Kidney (PMID 33393722)
- Plant Preparations inhibits the reaction [[[Vehicle Emissions results in increased abundance of Particulate Matter] which affects lipid catabolic process] which results in increased abundance of Malondialdehyde], in Fetus, Kidney (PMID 33393722)
- [Vehicle Emissions results in increased abundance of Particulate Matter] promotes the reaction [[Fenitrothion affects lipid catabolic process] which results in increased abundance of Malondialdehyde], in Fetus, Kidney (PMID 33393722)
- [Vehicle Emissions results in increased abundance of Particulate Matter] which affects lipid catabolic process, in Fetus, Kidney (PMID 33393722)
- [[Vehicle Emissions results in increased abundance of Particulate Matter] which affects lipid catabolic process] which results in increased abundance of Malondialdehyde, in Fetus, Kidney (PMID 33393722)
- [Air Pollutants results in increased abundance of Particulate Matter] which results in increased lipid oxidation, in Lung (PMID 28106813)
- [Air Pollutants results in increased abundance of Particulate Matter] which results in increased lipid oxidation, in Plasma (PMID 28106813)
- [Air Pollutants results in increased abundance of Particulate Matter] which results in increased lipid oxidation, in Bronchi, Epithelium (PMID 37832483)
- [[Air Pollutants results in increased abundance of Particulate Matter] which results in increased lipid oxidation] which results in increased abundance of 4-hydroxy-2-nonenal, in Bronchi, Epithelium (PMID 37832483)
- [[Air Pollutants results in increased abundance of Particulate Matter] which results in increased lipid oxidation] which results in increased abundance of Malondialdehyde, in Lung (PMID 28106813)
- [[Air Pollutants results in increased abundance of Particulate Matter] which results in increased lipid oxidation] which results in increased abundance of Malondialdehyde, in Plasma (PMID 28106813)
- Particulate Matter promotes the reaction [Cholesterol results in increased lipid oxidation], in Brain, Microvessels (PMID 30672636)
- Particulate Matter promotes the reaction [[Cholesterol results in increased lipid oxidation] which results in increased abundance of Malondialdehyde], in Brain, Microvessels (PMID 30672636)
- Particulate Matter results in increased lipid oxidation, in Lung, Mitochondria (PMID 25560372)
- Particulate Matter results in increased lipid oxidation, in Myocytes, Cardiac, Cell Line (PMID 35285579)
- [Particulate Matter results in increased lipid oxidation] which results in increased abundance of Malondialdehyde, in Myocytes, Cardiac, Cell Line (PMID 35285579)
- Quercetin inhibits the reaction [[Vehicle Emissions results in increased abundance of Particulate Matter] which results in increased lipid oxidation], in Kidney Cortex (PMID 34751495)
- Quercetin inhibits the reaction [[[Vehicle Emissions results in increased abundance of Particulate Matter] which results in increased lipid oxidation] which results in increased abundance of Malondialdehyde], in Kidney Cortex (PMID 34751495)
- undecan-2-one inhibits the reaction [Particulate Matter results in increased lipid oxidation], in Myocytes, Cardiac, Cell Line (PMID 35285579)
- undecan-2-one inhibits the reaction [[Particulate Matter results in increased lipid oxidation] which results in increased abundance of Malondialdehyde], in Myocytes, Cardiac, Cell Line (PMID 35285579)
- [Vehicle Emissions results in increased abundance of Particulate Matter] which results in increased lipid oxidation, in Kidney Cortex (PMID 34751495)
- [[Vehicle Emissions results in increased abundance of Particulate Matter] which results in increased lipid oxidation] which results in increased abundance of Malondialdehyde, in Kidney Cortex (PMID 34751495)
- Particulate Matter promotes the reaction [[Cholesterol, Dietary co-treated with NG-Nitroarginine Methyl Ester] affects lipoprotein metabolic process], in Blood (PMID 29423081)
- Particulate Matter affects lung development, in Lung (PMID 33397103)
- [Air Pollutants results in increased abundance of Particulate Matter] which results in decreased macrophage migration, in Lung (PMID 25119738)
- Fructose promotes the reaction [[Particulate Matter co-treated with Ozone] results in increased macrophage migration], in Pericardium, Adipose Tissue, Adipocytes (PMID 23968387)
- Fructose promotes the reaction [[Particulate Matter co-treated with Ozone] results in increased macrophage migration], in Kidney, Adipose Tissue, Adipocytes (PMID 23968387)
- Fructose promotes the reaction [Particulate Matter results in increased macrophage migration], in Pericardium, Adipose Tissue, Adipocytes (PMID 23968387)
- Fructose promotes the reaction [Particulate Matter results in increased macrophage migration], in Kidney, Adipose Tissue, Adipocytes (PMID 23968387)
- [Particulate Matter co-treated with Ozone] results in increased macrophage migration, in Pericardium, Adipose Tissue, Adipocytes (PMID 23968387)
- [Particulate Matter co-treated with Ozone] results in increased macrophage migration, in Kidney, Adipose Tissue, Adipocytes (PMID 23968387)
- Particulate Matter results in increased macrophage migration, in Pericardium, Adipose Tissue, Adipocytes (PMID 23968387)
- Particulate Matter results in increased macrophage migration, in Kidney, Adipose Tissue, Adipocytes (PMID 23968387)
- [Vehicle Emissions results in increased abundance of Particulate Matter] which results in increased macrophage migration, in Lung (PMID 24536021)
- [Particulate Matter co-treated with Volatile Organic Compounds] affects maintenance of blood-brain barrier, in Olfactory Bulb (PMID 25265048)
- [Air Pollutants results in increased abundance of Particulate Matter] which affects malate dehydrogenase activity, in Lung (PMID 30807911)
- 2-(4-morpholinyl)-8-phenyl-4H-1-benzopyran-4-one inhibits the reaction [peiminine inhibits the reaction [Particulate Matter results in decreased membrane organization]], in Lung, Macrophages, Cell Membrane (PMID 36898572)
- Particulate Matter results in decreased membrane organization, in Lung, Macrophages, Cell Membrane (PMID 36898572)
- peiminine inhibits the reaction [Particulate Matter results in decreased membrane organization], in Lung, Macrophages, Cell Membrane (PMID 36898572)
- 4-phenylbutyric acid inhibits the reaction [[Air Pollutants results in increased abundance of Particulate Matter] which affects memory] (PMID 39442789)
- [Air Pollutants results in increased abundance of Particulate Matter] which affects memory (PMID 39442789)
- [Vehicle Emissions results in increased abundance of Particulate Matter] which results in increased microglial cell activation, in Microglia (PMID 33971107)
- [Air Pollutants results in increased abundance of [Particulate Matter co-treated with Ozone]] which results in increased micronucleus organization, in Lymphocytes (PMID 36423397)
- Particulate Matter results in increased micronucleus organization, in Neuroglia, Cell Line, Tumor (PMID 32450181)
- 4-phenylbutyric acid inhibits the reaction [[Air Pollutants results in increased abundance of Particulate Matter] which affects mitochondria-associated endoplasmic reticulum membrane], in Hippocampus, Mitochondria (PMID 39442789)
- [Air Pollutants results in increased abundance of Particulate Matter] which affects mitochondria-associated endoplasmic reticulum membrane, in Hippocampus, Mitochondria (PMID 39442789)
- 2-(4-morpholinyl)-8-phenyl-4H-1-benzopyran-4-one inhibits the reaction [peiminine inhibits the reaction [Particulate Matter results in decreased mitochondrion organization]], in Lung, Macrophages, Mitochondria (PMID 36898572)
- 4-phenylbutyric acid inhibits the reaction [[Air Pollutants results in increased abundance of Particulate Matter] which affects mitochondrion organization], in Hippocampus, Mitochondria (PMID 39442789)
- [Air Pollutants results in increased abundance of Particulate Matter] which affects mitochondrion organization, in Hippocampus, Mitochondria (PMID 39442789)
- Particulate Matter results in decreased mitochondrion organization, in Lung, Macrophages, Mitochondria (PMID 36898572)
- peiminine inhibits the reaction [Particulate Matter results in decreased mitochondrion organization], in Lung, Macrophages, Mitochondria (PMID 36898572)
- Particulate Matter promotes the reaction [Carbachol results in increased muscle contraction], in Bronchi (PMID 26916448)
- Particulate Matter results in increased muscle contraction, in Bronchi (PMID 26916448)
- SB 203580 inhibits the reaction [Particulate Matter promotes the reaction [Carbachol results in increased muscle contraction]], in Bronchi (PMID 26916448)
- U 0126 inhibits the reaction [Particulate Matter promotes the reaction [Carbachol results in increased muscle contraction]], in Bronchi (PMID 26916448)
- [Air Pollutants results in increased abundance of Particulate Matter] which affects necrotic cell death, in CA3 Region, Hippocampal (PMID 39442789)
- [Air Pollutants results in increased abundance of Particulate Matter] which affects necrotic cell death, in CA1 Region, Hippocampal (PMID 39442789)
- [Air Pollutants results in increased abundance of Particulate Matter] which affects necrotic cell death, in Dentate Gyrus (PMID 39442789)
- [Ozone results in increased metabolism of and results in increased activity of Particulate Matter] which results in increased necrotic cell death, in Bronchioles (PMID 29394414)
- diphenyldiselenide inhibits the reaction [[Vehicle Emissions results in increased abundance of Particulate Matter] which results in increased negative regulation of catalase activity], in Brain (PMID 36174737)
- [Vehicle Emissions results in increased abundance of Particulate Matter] which results in increased negative regulation of catalase activity, in Brain (PMID 36174737)
- Particulate Matter results in increased negative regulation of cell population proliferation, in Myocytes, Cardiac, Cell Line (PMID 35285579)
- undecan-2-one inhibits the reaction [Particulate Matter results in increased negative regulation of cell population proliferation], in Myocytes, Cardiac, Cell Line (PMID 35285579)
- [Vehicle Emissions results in increased abundance of Particulate Matter] which results in increased negative regulation of DNA methylation, in Blood (PMID 26778509)
- [Vehicle Emissions results in increased abundance of Particulate Matter] which results in increased negative regulation of DNA methylation, in Lung (PMID 26778509)
- diphenyldiselenide inhibits the reaction [[Vehicle Emissions results in increased abundance of Particulate Matter] which results in increased negative regulation of glutathione peroxidase activity], in Brain (PMID 36174737)
- [Vehicle Emissions results in increased abundance of Particulate Matter] which results in increased negative regulation of glutathione peroxidase activity, in Brain (PMID 36174737)
- Particulate Matter results in increased negative regulation of multicellular organism growth, in Body Regions (PMID 29423081)
- Acetylcysteine inhibits the reaction [Particulate Matter results in increased negative regulation of superoxide dismutase activity], in Lung, Alveolar Epithelial Cells, Cell Line (PMID 38777097)
- alpha-Linolenic Acid inhibits the reaction [Cholesterol promotes the reaction [Particulate Matter results in increased negative regulation of superoxide dismutase activity]], in Brain, Microvessels (PMID 30672636)
- Cholesterol promotes the reaction [Particulate Matter results in increased negative regulation of superoxide dismutase activity], in Brain, Microvessels (PMID 30672636)
- diphenyldiselenide inhibits the reaction [[Vehicle Emissions results in increased abundance of Particulate Matter] which results in increased negative regulation of superoxide dismutase activity], in Brain (PMID 36174737)
- Particulate Matter results in increased negative regulation of superoxide dismutase activity, in Brain, Microvessels (PMID 30672636)
- Particulate Matter results in increased negative regulation of superoxide dismutase activity, in Lung, Alveolar Epithelial Cells, Cell Line (PMID 38777097)
- Quercetin inhibits the reaction [[Vehicle Emissions results in increased abundance of Particulate Matter] which results in increased negative regulation of superoxide dismutase activity], in Kidney Cortex (PMID 34751495)
- [Vehicle Emissions results in increased abundance of Particulate Matter] which results in increased negative regulation of superoxide dismutase activity, in Kidney Cortex (PMID 34751495)
- [Vehicle Emissions results in increased abundance of Particulate Matter] which results in increased negative regulation of superoxide dismutase activity, in Brain (PMID 36174737)
- chromium mesoporphyrin inhibits the reaction [Particulate Matter inhibits the reaction [1,1-diethyl-2-hydroxy-2-nitrosohydrazine results in increased negative regulation of vasoconstriction]], in Lung, Arteries (PMID 26780163)
- Particulate Matter inhibits the reaction [1,1-diethyl-2-hydroxy-2-nitrosohydrazine results in increased negative regulation of vasoconstriction], in Lung, Arteries (PMID 26780163)
- [Vehicle Emissions results in increased abundance of Particulate Matter] which results in increased neuron death, in Entorhinal Cortex (PMID 33971107)
- [Air Pollutants results in increased abundance of Particulate Matter] which results in increased neutrophil migration, in Lung (PMID 25119738)
- [Vehicle Emissions results in increased abundance of Particulate Matter] which results in increased neutrophil migration, in Lung (PMID 24536021)
- [Air Pollutants results in increased abundance of Particulate Matter] which affects nitric oxide metabolic process, in Neuroglia, Cells, Cultured (PMID 32004873)
- [[Air Pollutants results in increased abundance of Particulate Matter] which affects nitric oxide metabolic process] which results in increased abundance of Nitric Oxide, in Neuroglia, Cells, Cultured (PMID 32004873)
- Fenitrothion promotes the reaction [[[Vehicle Emissions results in increased abundance of Particulate Matter] which affects nitric oxide metabolic process] which results in increased abundance of Nitric Oxide], in Fetus, Kidney (PMID 33393722)
- Plant Preparations inhibits the reaction [Fenitrothion promotes the reaction [[[Vehicle Emissions results in increased abundance of Particulate Matter] which affects nitric oxide metabolic process] which results in increased abundance of Nitric Oxide]], in Fetus, Kidney (PMID 33393722)
- Plant Preparations inhibits the reaction [[Vehicle Emissions results in increased abundance of Particulate Matter] promotes the reaction [[Fenitrothion affects nitric oxide metabolic process] which results in increased abundance of Nitric Oxide]], in Fetus, Kidney (PMID 33393722)
- Plant Preparations inhibits the reaction [[[Vehicle Emissions results in increased abundance of Particulate Matter] which affects nitric oxide metabolic process] which results in increased abundance of Nitric Oxide], in Fetus, Kidney (PMID 33393722)
- [Vehicle Emissions results in increased abundance of Particulate Matter] promotes the reaction [[Fenitrothion affects nitric oxide metabolic process] which results in increased abundance of Nitric Oxide], in Fetus, Kidney (PMID 33393722)
